Virtual Cell model, repository ChrisAlexNorman/SynaSim: Two_Clusters_200nm_channels_sim-2

cloned from 'Two Clusters Master' owned by user cnorman
cloned from 'Model 2 - two clusters' owned by user Mendonca_et_al_2022
cloned from 'Model 2 - two clusters' owned by user SnFr_project1
cloned from 'Nat_Comm_project' owned by user virtual_synapse
cloned from 'CaM_project_11' owned by user yuliatimka_1_001
cloned from 'CaM_project_7' owned by user Volynski_1_001
cloned from 'CaM_project_6' owned by user yuliatimka_1_001
cloned from 'PCD_004_Gauss_pump1' owned by user Volynski_1_001
cloned from 'PCD_003_NL_pump1' owned by user yuliatimka_1_001
cloned from 'PCD_003_NL_pump1' owned by user Volynski_1_001
cloned from 'PCD_001' owned by user Volynski
cloned from '!Test model 1' owned by user yuliatimka

Compartments: extracellular; cytosol; Membrane

Species
- CaNrCaNrCaCrCaCr [cytosol]: initial (5.41E-9 * CaM1_initial)
- CaEnB2 [cytosol]: initial 16.551
- CaNrCaNrCaCtCr [cytosol]: initial (5.63E-8 * CaM1_initial)
- ATPCa [cytosol]: initial 0.014
- CaEnB1 [cytosol]: initial 10.304
- EnB2 [cytosol]: initial 78.449
- NtNtCtCt [cytosol]: initial (0.996 * CaM1_initial)
- CaNtNrCtCt [cytosol]: initial (4.79E-4 * CaM1_initial)
- NtNtCaCtCr [cytosol]: initial (0.00322 * CaM1_initial)
- pump [Membrane]: initial (z < 0.415)
- NtNtCaCrCaCr [cytosol]: initial (3.09E-4 * CaM1_initial)
- ATP [cytosol]: initial 57.986
- Ca [cytosol]: initial 0.05
- CaNrCaNrCtCt [cytosol]: initial (1.74E-5 * CaM1_initial)
- CaNtNrCaCrCaCr [cytosol]: initial (1.49E-7 * CaM1_initial)
- CaNtNrCaCtCr [cytosol]: initial (1.55E-6 * CaM1_initial)
- EnB1 [cytosol]: initial 84.696
- Ca_extracellular [extracellular]: initial 0
- ntntctct [cytosol]: initial ((0.996 * (((x ^ 2.0) + (y ^ 2.0) + (z ^ 2.0)) >= 0.0841) * (z < 0.245) * mem1 * CaM2_initial) + (0.996 * (z >= 0.245) * mem2 * CaM2_initial))
- Cantnrctct [cytosol]: initial ((4.79E-4 * (((x ^ 2.0) + (y ^ 2.0) + (z ^ 2.0)) >= 0.0841) * (z < 0.245) * mem1 * CaM2_initial) + (4.79E-4 * (z >= 0.245) * mem2 * CaM2_initial))
- ntntCactcr [cytosol]: initial ((0.00322 * (((x ^ 2.0) + (y ^ 2.0) + (z ^ 2.0)) >= 0.0841) * (z < 0.245) * mem1 * CaM2_initial) + (0.00322 * (z >= 0.245) * mem2 * CaM2_initial))
- CanrCanrctct [cytosol]: initial ((1.74E-5 * (((x ^ 2.0) + (y ^ 2.0) + (z ^ 2.0)) >= 0.0841) * (z < 0.245) * mem1 * CaM2_initial) + (1.74E-5 * (z >= 0.245) * mem2 * CaM2_initial))
- CantnrCactcr [cytosol]: initial ((1.55E-6 * (((x ^ 2.0) + (y ^ 2.0) + (z ^ 2.0)) >= 0.0841) * (z < 0.245) * mem1 * CaM2_initial) + (1.55E-6 * (z >= 0.245) * mem2 * CaM2_initial))
- ntntCacrCacr [cytosol]: initial ((3.09E-4 * (((x ^ 2.0) + (y ^ 2.0) + (z ^ 2.0)) >= 0.0841) * (z < 0.245) * mem1 * CaM2_initial) + (3.09E-4 * (z >= 0.245) * mem2 * CaM2_initial))
- CanrCanrCactcr [cytosol]: initial ((5.63E-8 * (((x ^ 2.0) + (y ^ 2.0) + (z ^ 2.0)) >= 0.0841) * (z < 0.245) * mem1 * CaM2_initial) + (5.63E-8 * (z >= 0.245) * mem2 * CaM2_initial))
- CantnrCacrCacr [cytosol]: initial ((1.49E-7 * (((x ^ 2.0) + (y ^ 2.0) + (z ^ 2.0)) >= 0.0841) * (z < 0.245) * mem1 * CaM2_initial) + (1.49E-7 * (z >= 0.245) * mem2 * CaM2_initial))
- CanrCanrCacrCacr [cytosol]: initial ((5.41E-9 * (((x ^ 2.0) + (y ^ 2.0) + (z ^ 2.0)) >= 0.0841) * (z < 0.245) * mem1 * CaM2_initial) + (5.41E-9 * mem2 * CaM2_initial * (z >= 0.245)))
- CaChC1PQ1_Membrane [Membrane]: initial ((x >= (xC1PQ1 - (0.5 * dC1PQ1))) * (x <= (xC1PQ1 + (0.5 * dC1PQ1))) * (y >= (yC1PQ1 - (0.5 * dC1PQ1))) * (y <= (yC1PQ1 + (0.5 * dC1PQ1))) * (z >= 0.42))
- CaChC1PQ2_Membrane [Membrane]: initial ((x >= (xC1PQ2 - (0.5 * dC1PQ2))) * (x <= (xC1PQ2 + (0.5 * dC1PQ2))) * (y >= (yC1PQ2 - (0.5 * dC1PQ2))) * (y <= (yC1PQ2 + (0.5 * dC1PQ2))) * (z >= 0.42))
- CaChC1PQ3_Membrane [Membrane]: initial ((x >= (xC1PQ3 - (0.5 * dC1PQ3))) * (x <= (xC1PQ3 + (0.5 * dC1PQ3))) * (y >= (yC1PQ3 - (0.5 * dC1PQ3))) * (y <= (yC1PQ3 + (0.5 * dC1PQ3))) * (z >= 0.42))
- CaChC1PQ4_Membrane [Membrane]: initial ((x >= (xC1PQ4 - (0.5 * dC1PQ4))) * (x <= (xC1PQ4 + (0.5 * dC1PQ4))) * (y >= (yC1PQ4 - (0.5 * dC1PQ4))) * (y <= (yC1PQ4 + (0.5 * dC1PQ4))) * (z >= 0.42))
- CaChC1PQ6_Membrane [Membrane]: initial ((x >= (xC1PQ6 - (0.5 * dC1PQ6))) * (x <= (xC1PQ6 + (0.5 * dC1PQ6))) * (y >= (yC1PQ6 - (0.5 * dC1PQ6))) * (y <= (yC1PQ6 + (0.5 * dC1PQ6))) * (z >= 0.42))
- CaChC1PQ5_Membrane [Membrane]: initial ((x >= (xC1PQ5 - (0.5 * dC1PQ5))) * (x <= (xC1PQ5 + (0.5 * dC1PQ5))) * (y >= (yC1PQ5 - (0.5 * dC1PQ5))) * (y <= (yC1PQ5 + (0.5 * dC1PQ5))) * (z >= 0.42))
- CaChC1PQ7_Membrane [Membrane]: initial ((x >= (xC1PQ7 - (0.5 * dC1PQ7))) * (x <= (xC1PQ7 + (0.5 * dC1PQ7))) * (y >= (yC1PQ7 - (0.5 * dC1PQ7))) * (y <= (yC1PQ7 + (0.5 * dC1PQ7))) * (z >= 0.42))
- CaChC1N1_Membrane [Membrane]: initial ((x >= (xC1N1 - (0.5 * dC1N1))) * (x <= (xC1N1 + (0.5 * dC1N1))) * (y >= (yC1N1 - (0.5 * dC1N1))) * (y <= (yC1N1 + (0.5 * dC1N1))) * (z >= 0.42))
- CaChC1N5_Membrane [Membrane]: initial ((x >= (xC1N5 - (0.5 * dC1N5))) * (x <= (xC1N5 + (0.5 * dC1N5))) * (y >= (yC1N5 - (0.5 * dC1N5))) * (y <= (yC1N5 + (0.5 * dC1N5))) * (z >= 0.42))
- CaChC1R1_Membrane [Membrane]: initial ((x >= (xC1R1 - (0.5 * dC1R1))) * (x <= (xC1R1 + (0.5 * dC1R1))) * (y >= (yC1R1 - (0.5 * dC1R1))) * (y <= (yC1R1 + (0.5 * dC1R1))) * (z >= 0.42))
- CaChC1N2_Membrane [Membrane]: initial ((x >= (xC1N2 - (0.5 * dC1N2))) * (x <= (xC1N2 + (0.5 * dC1N2))) * (y >= (yC1N2 - (0.5 * dC1N2))) * (y <= (yC1N2 + (0.5 * dC1N2))) * (z >= 0.42))
- CaChC1N8_Membrane [Membrane]: initial ((x >= (xC1N8 - (0.5 * dC1N8))) * (x <= (xC1N8 + (0.5 * dC1N8))) * (y >= (yC1N8 - (0.5 * dC1N8))) * (y <= (yC1N8 + (0.5 * dC1N8))) * (z >= 0.42))
- CaChC1N7_Membrane [Membrane]: initial ((x >= (xC1N7 - (0.5 * dC1N7))) * (x <= (xC1N7 + (0.5 * dC1N7))) * (y >= (yC1N7 - (0.5 * dC1N7))) * (y <= (yC1N7 + (0.5 * dC1N7))) * (z >= 0.42))
- CaChC1N4_Membrane [Membrane]: initial ((x >= (xC1N4 - (0.5 * dC1N4))) * (x <= (xC1N4 + (0.5 * dC1N4))) * (y >= (yC1N4 - (0.5 * dC1N4))) * (y <= (yC1N4 + (0.5 * dC1N4))) * (z >= 0.42))
- CaChC1N6_Membrane [Membrane]: initial ((x >= (xC1N6 - (0.5 * dC1N6))) * (x <= (xC1N6 + (0.5 * dC1N6))) * (y >= (yC1N6 - (0.5 * dC1N6))) * (y <= (yC1N6 + (0.5 * dC1N6))) * (z >= 0.42))
- CaChC1N3_Membrane [Membrane]: initial ((x >= (xC1N3 - (0.5 * dC1N3))) * (x <= (xC1N3 + (0.5 * dC1N3))) * (y >= (yC1N3 - (0.5 * dC1N3))) * (y <= (yC1N3 + (0.5 * dC1N3))) * (z >= 0.42))
- CaChC2N3_Membrane [Membrane]: initial ((x >= (xC2N3 - (0.5 * dC2N3))) * (x <= (xC2N3 + (0.5 * dC2N3))) * (y >= (yC2N3 - (0.5 * dC2N3))) * (y <= (yC2N3 + (0.5 * dC2N3))) * (z >= 0.42))
- CaChC2N1_Membrane [Membrane]: initial ((x >= (xC2N1 - (0.5 * dC2N1))) * (x <= (xC2N1 + (0.5 * dC2N1))) * (y >= (yC2N1 - (0.5 * dC2N1))) * (y <= (yC2N1 + (0.5 * dC2N1))) * (z >= 0.42))
- CaChC2N8_Membrane [Membrane]: initial ((x >= (xC2N8 - (0.5 * dC2N8))) * (x <= (xC2N8 + (0.5 * dC2N8))) * (y >= (yC2N8 - (0.5 * dC2N8))) * (y <= (yC2N8 + (0.5 * dC2N8))) * (z >= 0.42))
- CaChC2N7_Membrane [Membrane]: initial ((x >= (xC2N7 - (0.5 * dC2N7))) * (x <= (xC2N7 + (0.5 * dC2N7))) * (y >= (yC2N7 - (0.5 * dC2N7))) * (y <= (yC2N7 + (0.5 * dC2N7))) * (z >= 0.42))
- CaChC2N4_Membrane [Membrane]: initial ((x >= (xC2N4 - (0.5 * dC2N4))) * (x <= (xC2N4 + (0.5 * dC2N4))) * (y >= (yC2N4 - (0.5 * dC2N4))) * (y <= (yC2N4 + (0.5 * dC2N4))) * (z >= 0.42))
- CaChC2PQ7_Membrane [Membrane]: initial ((x >= (xC2PQ7 - (0.5 * dC2PQ7))) * (x <= (xC2PQ7 + (0.5 * dC2PQ7))) * (y >= (yC2PQ7 - (0.5 * dC2PQ7))) * (y <= (yC2PQ7 + (0.5 * dC2PQ7))) * (z >= 0.42))
- CaChC2N5_Membrane [Membrane]: initial ((x >= (xC2N5 - (0.5 * dC2N5))) * (x <= (xC2N5 + (0.5 * dC2N5))) * (y >= (yC2N5 - (0.5 * dC2N5))) * (y <= (yC2N5 + (0.5 * dC2N5))) * (z >= 0.42))
- CaChC2PQ5_Membrane [Membrane]: initial ((x >= (xC2PQ5 - (0.5 * dC2PQ5))) * (x <= (xC2PQ5 + (0.5 * dC2PQ5))) * (y >= (yC2PQ5 - (0.5 * dC2PQ5))) * (y <= (yC2PQ5 + (0.5 * dC2PQ5))) * (z >= 0.42))
- CaChC2N2_Membrane [Membrane]: initial ((x >= (xC2N2 - (0.5 * dC2N2))) * (x <= (xC2N2 + (0.5 * dC2N2))) * (y >= (yC2N2 - (0.5 * dC2N2))) * (y <= (yC2N2 + (0.5 * dC2N2))) * (z >= 0.42))
- CaChC2PQ2_Membrane [Membrane]: initial ((x >= (xC2PQ2 - (0.5 * dC2PQ2))) * (x <= (xC2PQ2 + (0.5 * dC2PQ2))) * (y >= (yC2PQ2 - (0.5 * dC2PQ2))) * (y <= (yC2PQ2 + (0.5 * dC2PQ2))) * (z >= 0.42))
- CaChC2PQ3_Membrane [Membrane]: initial ((x >= (xC2PQ3 - (0.5 * dC2PQ3))) * (x <= (xC2PQ3 + (0.5 * dC2PQ3))) * (y >= (yC2PQ3 - (0.5 * dC2PQ3))) * (y <= (yC2PQ3 + (0.5 * dC2PQ3))) * (z >= 0.42))
- CaChC2PQ1_Membrane [Membrane]: initial ((x >= (xC2PQ1 - (0.5 * dC2PQ1))) * (x <= (xC2PQ1 + (0.5 * dC2PQ1))) * (y >= (yC2PQ1 - (0.5 * dC2PQ1))) * (y <= (yC2PQ1 + (0.5 * dC2PQ1))) * (z >= 0.42))
- CaChC2PQ4_Membrane [Membrane]: initial ((x >= (xC2PQ4 - (0.5 * dC2PQ4))) * (x <= (xC2PQ4 + (0.5 * dC2PQ4))) * (y >= (yC2PQ4 - (0.5 * dC2PQ4))) * (y <= (yC2PQ4 + (0.5 * dC2PQ4))) * (z >= 0.42))
- CaChC2R1_Membrane [Membrane]: initial ((x >= (xC2R1 - (0.5 * dC2R1))) * (x <= (xC2R1 + (0.5 * dC2R1))) * (y >= (yC2R1 - (0.5 * dC2R1))) * (y <= (yC2R1 + (0.5 * dC2R1))) * (z >= 0.42))
- CaChC2PQ6_Membrane [Membrane]: initial ((x >= (xC2PQ6 - (0.5 * dC2PQ6))) * (x <= (xC2PQ6 + (0.5 * dC2PQ6))) * (y >= (yC2PQ6 - (0.5 * dC2PQ6))) * (y <= (yC2PQ6 + (0.5 * dC2PQ6))) * (z >= 0.42))
- CaChC2N6_Membrane [Membrane]: initial ((x >= (xC2N6 - (0.5 * dC2N6))) * (x <= (xC2N6 + (0.5 * dC2N6))) * (y >= (yC2N6 - (0.5 * dC2N6))) * (y <= (yC2N6 + (0.5 * dC2N6))) * (z >= 0.42))

Reactions
1. EnB2 reaction: EnB2 [cytosol] + Ca [cytosol] <=> CaEnB2 [cytosol]
   rate = (((Kf * EnB2) * Ca) - (Kr * CaEnB2))
   with Kf = 11 s-1.uM-1, Kr = 2.607 s-1
   in cytosol
2. (ddd): CaNtNrCaCtCr [cytosol] + Ca [cytosol] <=> CaNtNrCaCrCaCr [cytosol]
   rate = (((Kf * CaNtNrCaCtCr) * Ca) - (Kr * CaNtNrCaCrCaCr))
   with Kf = 25 s-1.uM-1, Kr = 13 s-1
   in cytosol
3. (aaa): NtNtCaCrCaCr [cytosol] + Ca [cytosol] <=> CaNtNrCaCrCaCr [cytosol]
   rate = (((Kf * NtNtCaCrCaCr) * Ca) - (Kr * CaNtNrCaCrCaCr))
   with Kf = 1540 s-1.uM-1, Kr = 160000 s-1
   in cytosol
4. (bb): CaNtNrCtCt [cytosol] + Ca [cytosol] <=> CaNrCaNrCtCt [cytosol]
   rate = (((Kf * CaNtNrCtCt) * Ca) - (Kr * CaNrCaNrCtCt))
   with Kf = 32000 s-1.uM-1, Kr = 44000 s-1
   in cytosol
5. (dd): NtNtCaCtCr [cytosol] + Ca [cytosol] <=> NtNtCaCrCaCr [cytosol]
   rate = (((Kf * NtNtCaCtCr) * Ca) - (Kr * NtNtCaCrCaCr))
   with Kf = 25 s-1.uM-1, Kr = 13 s-1
   in cytosol
6. (bbb): CaNtNrCaCtCr [cytosol] + Ca [cytosol] <=> CaNrCaNrCaCtCr [cytosol]
   rate = (((Kf * CaNtNrCaCtCr) * Ca) - (Kr * CaNrCaNrCaCtCr))
   with Kf = 32000 s-1.uM-1, Kr = 44000 s-1
   in cytosol
7. (dddd): Ca [cytosol] + CaNrCaNrCaCtCr [cytosol] <=> CaNrCaNrCaCrCaCr [cytosol]
   rate = (((Kf * Ca) * CaNrCaNrCaCtCr) - (Kr * CaNrCaNrCaCrCaCr))
   with Kf = 25 s-1.uM-1, Kr = 13 s-1
   in cytosol
8. (A): ntntctct [cytosol] + Ca [cytosol] <=> Cantnrctct [cytosol]
   rate = (((Kf * ntntctct) * Ca) - (Kr * Cantnrctct))
   with Kf = 1540 s-1.uM-1, Kr = 160000 s-1
   in cytosol
9. (cc): Ca [cytosol] + CaNtNrCtCt [cytosol] <=> CaNtNrCaCtCr [cytosol]
   rate = (((Kf * Ca) * CaNtNrCtCt) - (Kr * CaNtNrCaCtCr))
   with Kf = 168 s-1.uM-1, Kr = 2600 s-1
   in cytosol
10. (a): NtNtCtCt [cytosol] + Ca [cytosol] <=> CaNtNrCtCt [cytosol]
   rate = (((Kf * NtNtCtCt) * Ca) - (Kr * CaNtNrCtCt))
   with Kf = 1540 s-1.uM-1, Kr = 160000 s-1
   in cytosol
11. (C): ntntctct [cytosol] + Ca [cytosol] <=> ntntCactcr [cytosol]
   rate = (((Kf * ntntctct) * Ca) - (Kr * ntntCactcr))
   with Kf = 168 s-1.uM-1, Kr = 2600 s-1
   in cytosol
12. (CCC): CanrCanrctct [cytosol] + Ca [cytosol] <=> CanrCanrCactcr [cytosol]
   rate = (((Kf * CanrCanrctct) * Ca) - (Kr * CanrCanrCactcr))
   with Kf = 168 s-1.uM-1, Kr = 2600 s-1
   in cytosol
13. (BB): Ca [cytosol] + Cantnrctct [cytosol] <=> CanrCanrctct [cytosol]
   rate = (((Kf * Ca) * Cantnrctct) - (Kr * CanrCanrctct))
   with Kf = 32000 s-1.uM-1, Kr = 44000 s-1
   in cytosol
14. (CC): Ca [cytosol] + Cantnrctct [cytosol] <=> CantnrCactcr [cytosol]
   rate = (((Kf * Ca) * Cantnrctct) - (Kr * CantnrCactcr))
   with Kf = 168 s-1.uM-1, Kr = 2600 s-1
   in cytosol
15. (BBB): CantnrCactcr [cytosol] + Ca [cytosol] <=> CanrCanrCactcr [cytosol]
   rate = (((Kf * CantnrCactcr) * Ca) - (Kr * CanrCanrCactcr))
   with Kf = 32000 s-1.uM-1, Kr = 44000 s-1
   in cytosol
16. (DDD): CantnrCactcr [cytosol] + Ca [cytosol] <=> CantnrCacrCacr [cytosol]
   rate = (((Kf * CantnrCactcr) * Ca) - (Kr * CantnrCacrCacr))
   with Kf = 25 s-1.uM-1, Kr = 13 s-1
   in cytosol
17. (AAA): ntntCacrCacr [cytosol] + Ca [cytosol] <=> CantnrCacrCacr [cytosol]
   rate = (((Kf * ntntCacrCacr) * Ca) - (Kr * CantnrCacrCacr))
   with Kf = 1540 s-1.uM-1, Kr = 160000 s-1
   in cytosol
18. (BBBB): CantnrCacrCacr [cytosol] + Ca [cytosol] <=> CanrCanrCacrCacr [cytosol]
   rate = (((Kf * CantnrCacrCacr) * Ca) - (Kr * CanrCanrCacrCacr))
   with Kf = 32000 s-1.uM-1, Kr = 44000 s-1
   in cytosol
19. r2: ntntCacrCacr [cytosol] <=> NtNtCaCrCaCr [cytosol]
   rate = ((Kf * ntntCacrCacr) - (Kr * NtNtCaCrCaCr))
   with Kf = 1e+06 s-1, Kr = 0 s-1
   in cytosol
20. (ccc): Ca [cytosol] + CaNrCaNrCtCt [cytosol] <=> CaNrCaNrCaCtCr [cytosol]
   rate = (((Kf * Ca) * CaNrCaNrCtCt) - (Kr * CaNrCaNrCaCtCr))
   with Kf = 168 s-1.uM-1, Kr = 2600 s-1
   in cytosol
21. EnB1 reaction: EnB1 [cytosol] + Ca [cytosol] <=> CaEnB1 [cytosol]
   rate = (((Kf * EnB1) * Ca) - (Kr * CaEnB1))
   with Kf = 87 s-1.uM-1, Kr = 35.757 s-1
   in cytosol
22. (bbbb): Ca [cytosol] + CaNtNrCaCrCaCr [cytosol] <=> CaNrCaNrCaCrCaCr [cytosol]
   rate = (((Kf * Ca) * CaNtNrCaCrCaCr) - (Kr * CaNrCaNrCaCrCaCr))
   with Kf = 32000 s-1.uM-1, Kr = 44000 s-1
   in cytosol
23. (c): NtNtCtCt [cytosol] + Ca [cytosol] <=> NtNtCaCtCr [cytosol]
   rate = (((Kf * NtNtCtCt) * Ca) - (Kr * NtNtCaCtCr))
   with Kf = 168 s-1.uM-1, Kr = 2600 s-1
   in cytosol
24. (aa): NtNtCaCtCr [cytosol] + Ca [cytosol] <=> CaNtNrCaCtCr [cytosol]
   rate = (((Kf * NtNtCaCtCr) * Ca) - (Kr * CaNtNrCaCtCr))
   with Kf = 1540 s-1.uM-1, Kr = 160000 s-1
   in cytosol
25. (AA): ntntCactcr [cytosol] + Ca [cytosol] <=> CantnrCactcr [cytosol]
   rate = (((Kf * ntntCactcr) * Ca) - (Kr * CantnrCactcr))
   with Kf = 1540 s-1.uM-1, Kr = 160000 s-1
   in cytosol
26. (DD): ntntCactcr [cytosol] + Ca [cytosol] <=> ntntCacrCacr [cytosol]
   rate = (((Kf * ntntCactcr) * Ca) - (Kr * ntntCacrCacr))
   with Kf = 25 s-1.uM-1, Kr = 13 s-1
   in cytosol
27. r0: CanrCanrCacrCacr [cytosol] <=> CaNrCaNrCaCrCaCr [cytosol]
   rate = ((Kf * CanrCanrCacrCacr) - (Kr * CaNrCaNrCaCrCaCr))
   with Kf = 1e+06 s-1, Kr = 0 s-1
   in cytosol
28. r1: CantnrCacrCacr [cytosol] <=> CaNtNrCaCrCaCr [cytosol]
   rate = ((Kf * CantnrCacrCacr) - (Kr * CaNtNrCaCrCaCr))
   with Kf = 1e+06 s-1, Kr = 0 s-1
   in cytosol
29. Ca to ATP binding: Ca [cytosol] + ATP [cytosol] <=> ATPCa [cytosol]
   rate = (((Kf * Ca) * ATP) - (Kr * ATPCa))
   with Kf = 500 s-1.uM-1, Kr = 100000 s-1
   in cytosol
30. (DDDD): CanrCanrCactcr [cytosol] + Ca [cytosol] <=> CanrCanrCacrCacr [cytosol]
   rate = (((Kf * CanrCanrCactcr) * Ca) - (Kr * CanrCanrCacrCacr))
   with Kf = 25 s-1.uM-1, Kr = 13 s-1
   in cytosol
31. Membrane Extrusion pump: Ca_extracellular [extracellular] <=> Ca [cytosol]
   modifier: pump [Membrane] (raises the rate)
   rate = - (pump * beta * krem * (Ca - Ca_rest) / adjust)
   with Ca_rest = 0.05 uM
   in Membrane
32. Cluster1_PQ1: Ca_extracellular [extracellular] <=> Ca [cytosol]
   modifier: CaChC1PQ1_Membrane [Membrane]
   rate = CaChC1PQ1_Membrane * ((649.3523919600133*t+-0.29120900261336247)*(t>=0.0006365185829326722)*(t<0.0009795123486102644))
   in Membrane
33. Cluster1_PQ2: Ca_extracellular [extracellular] <=> Ca [cytosol]
   modifier: CaChC1PQ2_Membrane [Membrane]
   rate = CaChC1PQ2_Membrane * ((-161.6980564178137*t+0.12338237407275235)*(t>=0.0004652018560096173)*(t<0.0005097741000756693)) + ((294.33701800769217*t+-0.10917914282128602)*(t>=0.000510265454501859)*(t<0.001605015726594539))
   in Membrane
34. Cluster1_PQ3: Ca_extracellular [extracellular] <=> Ca [cytosol]
   modifier: CaChC1PQ3_Membrane [Membrane]
   rate = CaChC1PQ3_Membrane * ((952.7448178665695*t+-0.4842210059188292)*(t>=0.0006441639448133878)*(t<0.000750077366234633))
   in Membrane
35. Cluster1_PQ4: Ca_extracellular [extracellular] <=> Ca [cytosol]
   modifier: CaChC1PQ4_Membrane [Membrane]
   rate = CaChC1PQ4_Membrane * ((670.6830957472453*t+-0.30450927429064206)*(t>=0.0006374769350709886)*(t<0.0009629810806124813))
   in Membrane
36. Cluster1_PQ6: Ca_extracellular [extracellular] <=> Ca [cytosol]
   modifier: CaChC1PQ6_Membrane [Membrane]
   rate = CaChC1PQ6_Membrane * ((840.1960990585762*t+-0.4137409971287167)*(t>=0.0005759099677693253)*(t<0.0006267989427644579)) + ((571.4261535297749*t+-0.24185131417530936)*(t>=0.0006358879202350314)*(t<0.0010431209168781854))
   in Membrane
37. Cluster1_PQ5: Ca_extracellular [extracellular] <=> Ca [cytosol]
   modifier: CaChC1PQ5_Membrane [Membrane]
   rate = CaChC1PQ5_Membrane * 0.0
   in Membrane
38. Cluster1_PQ7: Ca_extracellular [extracellular] <=> Ca [cytosol]
   modifier: CaChC1PQ7_Membrane [Membrane]
   rate = CaChC1PQ7_Membrane * ((975.3950793535372*t+-0.49878568813573126)*(t>=0.0006399249547997013)*(t<0.0006532429036331952)) + ((955.5577175382409*t+-0.48570842776664186)*(t>=0.0006573637884318416)*(t<0.0007430236188782735)) + ((764.6810458222787*t+-0.34310976237430335)*(t>=0.0007506130523300765)*(t<0.000808647630128272))
   in Membrane
39. Cluster1_N1: Ca_extracellular [extracellular] <=> Ca [cytosol]
   modifier: CaChC1N1_Membrane [Membrane]
   rate = CaChC1N1_Membrane * 0.0
   in Membrane
40. Cluster1_N5: Ca_extracellular [extracellular] <=> Ca [cytosol]
   modifier: CaChC1N5_Membrane [Membrane]
   rate = CaChC1N5_Membrane * ((988.2000000000089*t+-0.5071464000000061)*(t>=0.0006770389028701913)*(t<0.0006808375229628471)) + ((972.1746276844907*t+-0.49620783761990317)*(t>=0.0006828974203974509)*(t<0.000708833631961092)) + ((699.719795421754*t+-0.30231949654107826)*(t>=0.0007118655569918409)*(t<0.0008837625166400686))
   in Membrane
41. Cluster1_R1: Ca_extracellular [extracellular] <=> Ca [cytosol]
   modifier: CaChC1R1_Membrane [Membrane]
   rate = CaChC1R1_Membrane * ((351.5735510828664*t+-0.10542415334104353)*(t>=0.0006302677397366636)*(t<0.0013326038958757739))
   in Membrane
42. Cluster1_N2: Ca_extracellular [extracellular] <=> Ca [cytosol]
   modifier: CaChC1N2_Membrane [Membrane]
   rate = CaChC1N2_Membrane * ((972.8833480135212*t+-0.49688491469918405)*(t>=0.000626123358246655)*(t<0.0007157727849225388)) + ((920.5602912562869*t+-0.45943341006725646)*(t>=0.0007157772272773558)*(t<0.0007348180823331953)) + ((640.8615285738639*t+-0.25384858640961017)*(t>=0.0007350396695343884)*(t<0.0008986247416794149))
   in Membrane
43. Cluster1_N8: Ca_extracellular [extracellular] <=> Ca [cytosol]
   modifier: CaChC1N8_Membrane [Membrane]
   rate = CaChC1N8_Membrane * ((95.31215426581771*t+0.007966203891649058)*(t>=0.0004583153909082329)*(t<0.0005631931284834203)) + ((902.9367498043465*t+-0.44775620723770837)*(t>=0.0005664483733652995)*(t<0.0006982945022383287)) + ((756.5758041502897*t+-0.34514674793494626)*(t>=0.0007002076664075781)*(t<0.0008585323146769006))
   in Membrane
44. Cluster1_N7: Ca_extracellular [extracellular] <=> Ca [cytosol]
   modifier: CaChC1N7_Membrane [Membrane]
   rate = CaChC1N7_Membrane * 0.0
   in Membrane
45. Cluster1_N4: Ca_extracellular [extracellular] <=> Ca [cytosol]
   modifier: CaChC1N4_Membrane [Membrane]
   rate = CaChC1N4_Membrane * 0.0
   in Membrane
46. Cluster1_N6: Ca_extracellular [extracellular] <=> Ca [cytosol]
   modifier: CaChC1N6_Membrane [Membrane]
   rate = CaChC1N6_Membrane * 0.0
   in Membrane
47. Cluster1_N3: Ca_extracellular [extracellular] <=> Ca [cytosol]
   modifier: CaChC1N3_Membrane [Membrane]
   rate = CaChC1N3_Membrane * ((935.5432546516762*t+-0.4716841531593997)*(t>=0.0006735357471974155)*(t<0.0007543796762087802))
   in Membrane
48. Cluster2_N3: Ca_extracellular [extracellular] <=> Ca [cytosol]
   modifier: CaChC2N3_Membrane [Membrane]
   rate = CaChC2N3_Membrane * 0.0
   in Membrane
49. Cluster2_N1: Ca_extracellular [extracellular] <=> Ca [cytosol]
   modifier: CaChC2N1_Membrane [Membrane]
   rate = CaChC2N1_Membrane * 0.0
   in Membrane
50. Cluster2_N8: Ca_extracellular [extracellular] <=> Ca [cytosol]
   modifier: CaChC2N8_Membrane [Membrane]
   rate = CaChC2N8_Membrane * ((395.0801806646576*t+-0.10728609394432762)*(t>=0.0006741682519117331)*(t<0.0011874136833979507))
   in Membrane
51. Cluster2_N7: Ca_extracellular [extracellular] <=> Ca [cytosol]
   modifier: CaChC2N7_Membrane [Membrane]
   rate = CaChC2N7_Membrane * ((849.5791062458227*t+-0.41079491334132107)*(t>=0.0006958564956364225)*(t<0.0008030023875202056))
   in Membrane
52. Cluster2_N4: Ca_extracellular [extracellular] <=> Ca [cytosol]
   modifier: CaChC2N4_Membrane [Membrane]
   rate = CaChC2N4_Membrane * ((782.9535294094319*t+-0.38117869441310426)*(t>=0.000585227795950553)*(t<0.0005910760810760524)) + ((947.6797198952046*t+-0.4789115004191923)*(t>=0.0005936617773499998)*(t<0.0007028485024396849))
   in Membrane
53. Cluster2_PQ7: Ca_extracellular [extracellular] <=> Ca [cytosol]
   modifier: CaChC2PQ7_Membrane [Membrane]
   rate = CaChC2PQ7_Membrane * ((-71.26949868431596*t+0.11548275241675743)*(t>=0.00041835331101755096)*(t<0.0005812951410696396)) + ((914.1692706064385*t+-0.4581488300303729)*(t>=0.0005864684267729407)*(t<0.0006621462515792854)) + ((985.3932624235931*t+-0.5052697784382219)*(t>=0.0006712543516900387)*(t<0.0006927807626929784))
   in Membrane
54. Cluster2_N5: Ca_extracellular [extracellular] <=> Ca [cytosol]
   modifier: CaChC2N5_Membrane [Membrane]
   rate = CaChC2N5_Membrane * ((141.49182515043034*t+-0.03047629223416848)*(t>=0.0005008397246405285)*(t<0.0005235359931466078)) + ((575.505056435792*t+-0.2584386287603496)*(t>=0.0005260397446109765)*(t<0.0005916160013603125)) + ((876.1761862680877*t+-0.4367441925270487)*(t>=0.0005992071749609114)*(t<0.0006173503281228889)) + ((971.3124323324969*t+-0.49567456050631997)*(t>=0.0006208638221547398)*(t<0.0007126271562951984))
   in Membrane
55. Cluster2_PQ5: Ca_extracellular [extracellular] <=> Ca [cytosol]
   modifier: CaChC2PQ5_Membrane [Membrane]
   rate = CaChC2PQ5_Membrane * 0.0
   in Membrane
56. Cluster2_N2: Ca_extracellular [extracellular] <=> Ca [cytosol]
   modifier: CaChC2N2_Membrane [Membrane]
   rate = CaChC2N2_Membrane * 0.0
   in Membrane
57. Cluster2_PQ2: Ca_extracellular [extracellular] <=> Ca [cytosol]
   modifier: CaChC2PQ2_Membrane [Membrane]
   rate = CaChC2PQ2_Membrane * ((914.2248998116929*t+-0.4596198959131104)*(t>=0.0006002539754291518)*(t<0.0007876031235300789))
   in Membrane
58. Cluster2_PQ3: Ca_extracellular [extracellular] <=> Ca [cytosol]
   modifier: CaChC2PQ3_Membrane [Membrane]
   rate = CaChC2PQ3_Membrane * ((-1063.1789578776509*t+0.5307021944960504)*(t>=0.00041599890858420434)*(t<0.00043244334142319583)) + ((-498.1770826347915*t+0.28604414780995757)*(t>=0.0004331940840146117)*(t<0.0004924035977286022)) + ((-73.74239095968662*t+0.07703630245716928)*(t>=0.0004935038356594242)*(t<0.0004946383606749857)) + ((335.53621095608634*t+-0.12731367780286915)*(t>=0.0004997931352760206)*(t<0.0005632370490950096)) + ((897.3734597589823*t+-0.4454900627097383)*(t>=0.0005701676937848555)*(t<0.000678836132331477)) + ((985.2225008146265*t+-0.5051248991290579)*(t>=0.0006789257511378974)*(t<0.0006880076650520611)) + ((809.92804611334*t+-0.3767658737070009)*(t>=0.0007604696018186102)*(t<0.0007712098015689985))
   in Membrane
59. Cluster2_PQ1: Ca_extracellular [extracellular] <=> Ca [cytosol]
   modifier: CaChC2PQ1_Membrane [Membrane]
   rate = CaChC2PQ1_Membrane * 0.0
   in Membrane
60. Cluster2_PQ4: Ca_extracellular [extracellular] <=> Ca [cytosol]
   modifier: CaChC2PQ4_Membrane [Membrane]
   rate = CaChC2PQ4_Membrane * 0.0
   in Membrane
61. Cluster2_R1: Ca_extracellular [extracellular] <=> Ca [cytosol]
   modifier: CaChC2R1_Membrane [Membrane]
   rate = CaChC2R1_Membrane * 0.0
   in Membrane
62. Cluster2_PQ6: Ca_extracellular [extracellular] <=> Ca [cytosol]
   modifier: CaChC2PQ6_Membrane [Membrane]
   rate = CaChC2PQ6_Membrane * 0.0
   in Membrane
63. Cluster2_N6: Ca_extracellular [extracellular] <=> Ca [cytosol]
   modifier: CaChC2N6_Membrane [Membrane]
   rate = CaChC2N6_Membrane * 0.0
   in Membrane

Parameters
d = 0.005 um; N = 1e+09 1; F = 96485.3 1; Ca_rest = 0.05 uM; Charge = 7.539e-05 1; h = 0.04 um; krem = 1500 s-1; beta = 0.089 um; adjust = 1 molecules.um-2; tmax = 0.0008125 s; A0 = 234730 1; sigma = 0.0001452 s
V0 = 0.122088 um3; CaM1_initial = 100 uM; CaM2_initial = 0 uM; deltAP = 0.02 s; q1 = 0 s; q2 = 0.02 s; mem1 = 1 1; mem2 = 1 1; rd = 0.06 uM; dC1PQ1 = 0.01 um; dC1PQ3 = 0.01 um; dC1PQ6 = 0.01 um
dC1PQ4 = 0.01 um; dC1PQ5 = 0.01 um; dC1PQ7 = 0.01 um; dC1PQ2 = 0.01 um; dC1N1 = 0.01 um; dC1N5 = 0.01 um; dC1R1 = 0.01 um; dC1N2 = 0.01 um; dC1N8 = 0.01 um; dC1N7 = 0.01 um; dC1N4 = 0.01 um; dC1N6 = 0.01 um
dC1N3 = 0.01 um; dC2N3 = 0.01 um; dC2N1 = 0.01 um; dC2N8 = 0.01 um; dC2N7 = 0.01 um; dC2N4 = 0.01 um; dC2PQ7 = 0.01 um; dC2N5 = 0.01 um; dC2PQ5 = 0.01 um; dC2N2 = 0.01 um; dC2PQ2 = 0.01 um; dC2PQ3 = 0.01 um
dC2PQ1 = 0.01 um; dC2PQ4 = 0.01 um; dC2R1 = 0.01 um; dC2PQ6 = 0.01 um; dC2N6 = 0.01 um; xC1N1 = 0.000991492 um; xC1N2 = -0.000506871 um; xC1N3 = 0.0103921 um; xC1N4 = 0.00158347 um; xC1N5 = -0.0154257 um; xC1N6 = -0.00391137 um; xC1N7 = -0.00593002 um
xC1N8 = -0.01533 um; yC1N1 = 0.0953904 um; yC1N2 = 0.0991362 um; yC1N3 = 0.107129 um; yC1N4 = 0.0914224 um; yC1N5 = 0.0996063 um; yC1N6 = 0.0893607 um; yC1N7 = 0.0996807 um; yC1N8 = 0.108628 um; yC1R1 = 0.12177 um; xC1R1 = -0.0161966 um; xC2R1 = 0.00257913 um
yC2R1 = -0.097112 um; xC2N1 = 0.0149315 um; xC2N2 = 0.018709 um; xC2N3 = -0.0121262 um; xC2N4 = -0.00604991 um; xC2N5 = 0.0175533 um; xC2N6 = 0.018145 um; xC2N7 = 0.0150116 um; xC2N8 = 0.00725414 um; yC2N1 = -0.106958 um; yC2N2 = -0.0786505 um; yC2N3 = -0.0968936 um
yC2N4 = -0.106759 um; yC2N5 = -0.0972696 um; yC2N6 = -0.0851048 um; yC2N7 = -0.107502 um; yC2N8 = -0.0951219 um; xC2PQ1 = 0.00600392 um; xC2PQ2 = 0.0214696 um; xC2PQ3 = 0.0250827 um; xC2PQ4 = 0.010583 um; xC2PQ5 = 0.0133882 um; xC2PQ6 = 0.00975325 um; xC2PQ7 = -0.0169219 um
yC2PQ1 = -0.0992466 um; yC2PQ2 = -0.0931646 um; yC2PQ3 = -0.0910916 um; yC2PQ4 = -0.102379 um; yC2PQ5 = -0.085475 um; yC2PQ6 = -0.0980284 um; yC2PQ7 = -0.109548 um; xC1PQ1 = -0.0167265 um; xC1PQ2 = 0.00632723 um; xC1PQ3 = -0.00532093 um; xC1PQ4 = 0.0236278 um; xC1PQ5 = -0.0248388 um
xC1PQ6 = -0.0255639 um; xC1PQ7 = -0.0220959 um; yC1PQ1 = 0.0919862 um; yC1PQ2 = 0.0922844 um; yC1PQ3 = 0.0997986 um; yC1PQ4 = 0.0960147 um; yC1PQ5 = 0.0847798 um; yC1PQ6 = 0.0888897 um; yC1PQ7 = 0.0811143 um